Reaction: 3-oxo-lesqueroloyl-CoA + H(+) + NADPH = 3R-hydroxy-lesqueroloyl-CoA + NADP(+)
Mass and charge balanced.
Compounds:
- 3-oxo-lesqueroloyl-CoA (MNXM147800; metacycM:CPD-15368), C41H66N7O19P3S, charge -4, SMILES CCCCCC[C@@H](O)C/C=C\CCCCCCCC(=O)CC(=O)SCCNC(=O)CCNC(=O)[C@H](O)C(C)(C)COP(=O)([O-])OP(=O)([O-])OC[C@H]1O[C@@H](N2C=NC3=C2N=CN=C3N)[C@H](O)[C@@H]1OP(=O)([O-])[O-]
- H(+) (MNXM1; mnx:PROTON), H, charge 1, SMILES [H+]
- NADPH (MNXM738702; chebi:57783), C21H26N7O17P3, charge -4, SMILES NC(=O)C1=CN([C@@H]2O[C@H](COP(=O)([O-])OP(=O)([O-])OC[C@H]3O[C@@H](N4C=NC5=C4N=CN=C5N)[C@H](OP(=O)([O-])[O-])[C@@H]3O)[C@@H](O)[C@H]2O)C=CC1
- 3R-hydroxy-lesqueroloyl-CoA (MNXM147805; metacycM:CPD-15369), C41H68N7O19P3S, charge -4, SMILES CCCCCC[C@@H](O)C/C=C\CCCCCCC[C@@H](O)CC(=O)SCCNC(=O)CCNC(=O)[C@H](O)C(C)(C)COP(=O)([O-])OP(=O)([O-])OC[C@H]1O[C@@H](N2C=NC3=C2N=CN=C3N)[C@H](O)[C@@H]1OP(=O)([O-])[O-]
- NADP(+) (MNXM5; chebi:58349), C21H25N7O17P3, charge -3, SMILES NC(=O)C1=CC=C[N+]([C@@H]2O[C@H](COP(=O)([O-])OP(=O)([O-])OC[C@H]3O[C@@H](N4C=NC5=C4N=CN=C5N)[C@H](OP(=O)([O-])[O-])[C@@H]3O)[C@@H](O)[C@H]2O)=C1

The same reaction in each source database:
- MetaCyc: 3R-hydroxy-lesqueroloyl-CoA + NADP+ <= 3-oxo-lesqueroloyl-CoA + NADPH + H+
- ModelSEED: NADP + 3R-hydroxy-lesqueroloyl-CoA = NADPH + H+ + 3-oxo-lesqueroloyl-CoA

Names: 3-oxo-lesqueroloyl-CoA reductase; very-long-chain 3-oxoacyl-CoA reductase
EC numbers: 1.1.1.330 (very-long-chain 3-oxoacyl-CoA reductase)
Source identifiers: MetaCyc RXN-14493, ModelSEED rxn46919
MetaNetX MNXR118716
